Organism: Homo sapiens

Regulation collected from pathway and interaction resources:
1. ATM (Serine-protein kinase ATM) acts on [this gene product] [PhosphoSite, SPIKE, iPTMnet; PMID 25066234, 17525332]
2. ATR (Serine/threonine-protein kinase ATR) acts on [this gene product] [SPIKE; PMID 18077418]
3. HMGN1 (Non-histone chromosomal protein HMG-14) inhibits [this gene product] [SPIKE; PMID 19524541]
4. HMGN2 (Non-histone chromosomal protein HMG-17) inhibits [this gene product] [SPIKE; PMID 19524541]
5. TRIM32 (E3 ubiquitin-protein ligase TRIM32) inhibits [this gene product] [SIGNOR; PMID 26057645]
6. Signalling regulators without a cited paper, each acts on [this gene product]: CDK2 [HPRD, PhosphoSite, iPTMnet, phosphoELM]
7. AR (Androgen receptor) regulates transcription of [this gene product] [HTRIdb; PMID 20610535]
8. Small molecules without a cited paper, each acts on [this gene product]: 10113978, 117947097, 25102847, 5329102, 6442177 [CancerDrugsDB]
9. Phosphorylation at Ser25 by CDK2 [HPRD, PhosphoSite, phosphoELM]
10. Phosphorylation at Ser27 by CDK2 [PhosphoSite]
11. Phosphorylation at Thr28 by CDK2 [HPRD, PhosphoSite, phosphoELM]
12. Phosphorylation at Ser32 by CDK2 [PhosphoSite]
13. Phosphorylation at Ser948 by ATM [PhosphoSite]
14. Binding partners, no direction known: ARID2 [HINT, IntAct, SPIKE; PMID 15985610, 35477757, 36496390]; [this gene product] [HINT, HPRD; PMID 20368734, 22464331, 27119626, 27617704, 33216538, 15985610]; SMARCA4 [HINT, HPRD, IntAct, SPIKE; PMID 11780067, 12368262, 15985610, 22140357, 35271311, 35477757, 36496390]

Intercellular roles and location: intracellular, receptor

Target: PBRM1
Identifier: Q86U86
Protein name: Protein polybromo-1